Olfr557 (MGI:MGI:3030391)
Organism: Mus musculus
Type: Gene Ontology causal activity model

Annotated activities:
- Or51d1 acts causally upstream of or within sensory perception of smell [sequence alignment: PMID 14611657]
- Or51d1 acts causally upstream of or within G protein-coupled receptor signaling pathway [sequence alignment: PMID 14611657]
- Or51d1 has olfactory receptor activity [sequence alignment: PMID 14611657]
Other statements:
- Or51d1 (located in membrane) [sequence alignment: PMID 14611657]